MNXR181018: anthocyanidin reductase

Reaction: 2 NADH + Pelargonidin + 3 H(+) = afzelechin + 2 NAD(+)
Mass and charge balanced.
Compounds:
- NADH (MNXM10; chebi:57945), C21H27N7O14P2, charge -2, SMILES NC(=O)C1=CN([C@@H]2O[C@H](COP(=O)([O-])OP(=O)([O-])OC[C@H]3O[C@@H](N4C=NC5=C4N=CN=C5N)[C@H](O)[C@@H]3O)[C@@H](O)[C@H]2O)C=CC1
- Pelargonidin (MNXM1369124; seedM:cpd03501), C15H9O5, charge -1, SMILES O=C1C=C([O-])C2=CC(=O)C(C3=CC=C(O)C=C3)OC2=C1
- H(+) (MNXM1; mnx:PROTON), H, charge 1, SMILES [H+]
- afzelechin (MNXM740627; chebi:2507), C15H14O5, charge 0, SMILES OC1=CC=C([C@H]2OC3=C(C[C@@H]2O)C(O)=CC(O)=C3)C=C1
- NAD(+) (MNXM8; chebi:57540), C21H26N7O14P2, charge -1, SMILES NC(=O)C1=CC=C[N+]([C@@H]2O[C@H](COP(=O)([O-])OP(=O)([O-])OC[C@H]3O[C@@H](N4C=NC5=C4N=CN=C5N)[C@H](O)[C@@H]3O)[C@@H](O)[C@H]2O)=C1
EC numbers: 1.3.1.77 (anthocyanidin reductase [(2R,3R)-flavan-3-ol-forming])

The same reaction in each source database:
- ModelSEED rxn35649 (anthocyanidin reductase; 1.3.1.77-RXN.c.metaexp.CPD-1962_NAD_NADH_PELARGONIDIN-CMPD; AtANR; MtANR; flavan-3-ol:NAD(P)+ oxidoreductase): 2 NAD + Afzelechin = 2 NADH + 2 H+ + Pelargonidin
